Organism: Homo sapiens
Type: enzyme
General function: Involved in nitric-oxide synthase activity
Domains: NO_synthase (PF02898)

Associated metabolites
Tetrahydrobiopterin

Gene Ontology
Function: nitric-oxide synthase activity; oxidoreductase activity, acting on paired donors, with incorporation or reduction of molecular oxygen, nadh or nadph as one donor, and incorporation of one atom of oxygen; monooxygenase activity; oxidoreductase activity; catalytic activity
Process: nitric oxide biosynthetic process; metabolic process; nitrogen compound metabolic process; cellular nitrogen compound biosynthetic process; cellular nitrogen compound metabolic process; oxidation reduction

References
PMID 7528106

Protein: Calcium-calmodulin independent nitric oxide synthase iNOS protein (UniProt Q9UM94, HMDBP10682)